3-hydroxybenz(a)anthracene
Homo sapiens, Comparative Toxicogenomics Database, MeSH C094371

Interactions in context:
- [Polycyclic Aromatic Hydrocarbons results in increased abundance of 3-hydroxybenz(a)anthracene] which results in increased expression of FST protein (PMID 31228248)
- [Polycyclic Aromatic Hydrocarbons results in increased abundance of 3-hydroxybenz(a)anthracene] which results in increased expression of HSPB1 protein (PMID 31228248)
- [Polycyclic Aromatic Hydrocarbons results in increased abundance of 3-hydroxybenz(a)anthracene] which results in increased expression of IL16 protein (PMID 31228248)
- [Polycyclic Aromatic Hydrocarbons results in increased abundance of 3-hydroxybenz(a)anthracene] which affects the expression of KLK13 protein (PMID 30753342)
